Pcdhga7 (MGI:MGI:1935219)
GO-CAM causal activity model. Organism: Mus musculus.

Annotated activities:
- Pcdhga7 has no recorded molecular function [no data found: GO_REF:0000015]
Other statements:
- Pcdhga7 (located in membrane) [direct assay: PMID 15347688]